goldbeter4 (SBML model, repository ICB-DCM/solverstudy)

Compartments: cytosol (size 1) GO:0005829; store (size 1) GO:0005783

Species
- Y [store]: initial 1.6; CHEBI:29108; KEGG C00076
- Z [cytosol]: initial 0.15; CHEBI:29108; KEGG C00076

Reactions
1. Ca influx: (nothing) => Z [cytosol]
   rate = cytosol * v0
   GO:0006816
2. InsP3 dependent Ca influx: (nothing) => Z [cytosol]
   rate = cytosol * v1 * beta
   GO:0005220
3. ATP driven Ca pumping into store: Z [cytosol] => Y [store]
   rate = cytosol * Vm2 * Z^n / (K2^n + Z^n)
   GO:0032470
4. ATP driven pumping into cytosol: Y [store] => Z [cytosol]
   rate = store * Vm3 * Y^m * Z^p / ((Kr^m + Y^m) * (Ka^p + Z^p))
   GO:0007204, GO:0048763
5. Ca efflux: Z [cytosol] => (nothing)
   rate = cytosol * k * Z
   GO:0006816
6. Ca leak: Y [store] => Z [cytosol]
   rate = store * kf * Y
   GO:0007204

Parameters
K2 = 1 uM; Ka = 0.9 uM; Kr = 2 uM; Vm2 = 65 uM per sec; Vm3 = 500 uM per sec; beta = 0.301; k = 10 sec inv; kf = 1 sec inv; m = 2; n = 2; p = 4; v0 = 1 uM per sec
v1 = 7.3 uM per sec